CWC15 (CWC15 spliceosome-associated protein homolog (S. cerevisiae))
Signalling relations curated in SPIKE. Organism: Homo sapiens.

- Interacts with: PRNP [PMID 18482256]